a trans-delta2-cis,cis-delta15,27-C46:3-[acp] (cpd28621) in ModelSEED biochemistry

formula C60H110N3O9PR2S, charge 0; SMILES *[NH2+][C@@H](COP(=O)([O-])OCC(C)(C)[C@@H](O)C(=O)NCCC(=O)NCCSC(=O)/C=C/CCCCCCCCCCC/C=C\CCCCCCCCCC/C=C\CCCCCCCCCCCCCCCCCC)C(*)=O

Synonyms: trans-D2-cis-cis-D15-27-C46-3-ACPs

MetaCyc trans-D2-cis-cis-D15-27-C46-3-ACPs

Formed in:
- a cis,cis-delta15,27-3-hydroxyC46:2-[acp] <=> H2O + a trans-delta2-cis,cis-delta15,27-C46:3-[acp] (rxn26677)
Consumed in:
- NADH + H+ + a trans-delta2-cis,cis-delta15,27-C46:3-[acp] <=> NAD + a cis,cis-delta15,27-C46:2-[acp] (rxn26684, EC 1.3.1.10)